Reaction: dTDP (MNXM152) + H(+) (MNXM1) + phosphate (MNXM9) = dTTP (MNXM394) + H2O (WATER)
Mass and charge balanced.
Compounds:
- dTDP (MNXM152; chebi:58369), C10H13N2O11P2, charge -3, SMILES CC1=CN([C@H]2C[C@H](O)[C@@H](COP(=O)([O-])OP(=O)([O-])[O-])O2)C(=O)NC1=O
- H(+) (MNXM1; mnx:PROTON), H, charge 1, SMILES [H+]
- phosphate (MNXM9; chebi:43474), HO4P, charge -2, SMILES [H]OP(=O)([O-])[O-]
- dTTP (MNXM394; chebi:37568), C10H13N2O14P3, charge -4, SMILES CC1=CN([C@H]2C[C@H](O)[C@@H](COP(=O)([O-])OP(=O)([O-])OP(=O)([O-])[O-])O2)C(=O)NC1=O
- H2O (WATER; mnx:WATER), H2O, charge 0, SMILES [H]O[H]

The same reaction in each source database:
- BiGG: DTDP C10H13N2O11P2 + H+ + Phosphate = DTTP C10H13N2O14P3 + H2O H2O
- BiGG: H+ + Phosphate + DTDP C10H13N2O11P2 = H2O H2O + DTTP C10H13N2O14P3
- KEGG: dTTP + H2O <=> dTDP + Orthophosphate
- MetaCyc: dTTP + H2O => dTDP + phosphate + H+
- Rhea: dTTP + H2O = dTDP + phosphate + H(+)
- ModelSEED: H2O + TTP = Phosphate + H+ + dTDP
- VMH: Water + dTTP => h + hydrogenphosphate + dTDP

Names: DTTP nucleotidohydrolase; DTTP nucleotidohydrolase Pyrimidine metabolism; dTTP nucleotidohydrolase; R02095; dTTPase; deoxythymidine-5'-triphosphatase; nucleoside-triphosphatase (dTTP); thymidine triphosphate nucleotidohydrolase; thymidine-triphosphatase; NUCLEOSIDE-TRIPHOSPHATASE-RXN.d.maizeexp.TDP_TTP; NUCLEOSIDE-TRIPHOSPHATASE-RXN.e.maizeexp.TDP_TTP; NUCLEOSIDE-TRIPHOSPHATASE-RXN.m.maizeexp.TDP_TTP; NUCLEOSIDE-TRIPHOSPHATASE-RXN.n.maizeexp.TDP_TTP; NUCLEOSIDE-TRIPHOSPHATASE-RXN.r.maizeexp.TDP_TTP; NUCLEOSIDE-TRIPHOSPHATASE-RXN.w.maizeexp.TDP_TTP; NUCLEOSIDE-TRIPHOSPHATASE-RXN.x.maizeexp.TDP_TTP; nucleoside-triphosphate phosphatase; apyrase
EC numbers: 3.6.1.15 (nucleoside-triphosphate phosphatase); 3.6.1.39 (thymidine-triphosphatase); 3.6.1.5 (apyrase)
Source identifiers: BiGG NTP9, BiGG r0497, KEGG R02095, MetaCyc THYMIDINE-TRIPHOSPHATASE-RXN, Rhea 19013, ModelSEED rxn01514, ModelSEED rxn38189, ModelSEED rxn38197, ModelSEED rxn38205, ModelSEED rxn38213, ModelSEED rxn38221, ModelSEED rxn38230, ModelSEED rxn38240, VMH r0497
MetaNetX MNXR102048
